D-Glucosamine 6-phosphate + H2O = D-Fructose 6-phosphate + NH3 ( Aminosugars metabolism )
Source: INOH, through Pathway Commons. Organism: Homo sapiens.
Genes (1): GNPDA1
Small molecules (3): D-Fructose 6-phosphate; D-Glucosamine 6-phosphate; ammonia
These relations were computed from reaction records, so a cited paper may support only one of the underlying steps. Where INOH names a whole class, such as kinases, every member is listed, tested or not.

Relations between its molecules:
Each of D-Glucosamine 6-phosphate, D-Fructose 6-phosphate, ammonia is consumed under control of GNPDA1.
D-Glucosamine 6-phosphate is used to produce D-Fructose 6-phosphate, ammonia.
Each of D-Fructose 6-phosphate, ammonia is used to produce D-Glucosamine 6-phosphate.
GNPDA1 controls production of D-Fructose 6-phosphate, D-Glucosamine 6-phosphate, ammonia.
D-Fructose 6-phosphate reacts with ammonia.